EC 4.2.1.68: L-fuconate dehydratase (BRENDA)
Reaction: L-fuconate = 2-dehydro-3-deoxy-L-fuconate + H2O
Class: Lyases > Carbon-oxygen lyases > Hydro-lyases
Synonyms: dehydratase, L-fuconate, L-fuconate hydratase, FucD, gaaB
KEGG pathways: Ascorbate and aldarate metabolism; Fructose and mannose metabolism; Microbial metabolism in diverse environments; Pentose and glucuronate interconversions
MetaCyc pathways: D-arabinose degradation III; D-arabinose degradation IV; D-fructuronate degradation; D-galacturonate degradation I; D-galacturonate degradation IV; L-arabinose degradation III; L-arabinose degradation IV; L-arabinose degradation V; L-fucose degradation II
BRENDA pathways: degradation of pentoses; degradation of sugar acids

Protein:
- Sus scrofa, Aureobasidium pullulans [Yuen 1972, Chan 1979, Veiga 1991]
- pv. campestris str. ATCC 33913; Xanthomonas campestris [Yew 2006]
- G3Y683; Aspergillus niger, Aspergillus niger ATCC 1015 / CBS 113.46 / FGSC A1144 / LSHB Ac4 / NCTC 3858a / NRRL 328 / USDA 3528.7 [Motter 2014]

Natural substrates and products:
- L-Fuconate -> ? (catabolism of L-fucose); Sus scrofa, Aureobasidium pullulans [Yuen 1972, Chan 1979, Veiga 1991]

Substrates and products:
- the L-galactonate dehydratase shows highest activity with L-fuconate. The production of 2-dehydro-3-deoxy sugar is measured with the thiobarbituric acid assay. Substrate specificity analysis, overview. No activity with L-rhamnonate, D-gulonate, L-gulonate, D-arabonate, D-lyxonate, L-lyxonate, D-xylonate, mucic acid, D-riborate, L-arabonate, D-galactonate, and D-galacturonate; Aspergillus niger, Aspergillus niger ATCC 1015 / CBS 113.46 / FGSC A1144 / LSHB Ac4 / NCTC 3858a / NRRL 328 / USDA 3528.7 [Motter 2014]
- D-altronate -> ?; Xanthomonas campestris [Yew 2006]
- D-arabinonate -> ? (dehydration of D-arabinonate is initiated by abstraction of the 2-proton by Lys220); Xanthomonas campestris [Yew 2006]
- D-arabonate -> 2-keto-3-deoxy-D-arabonate + H2O; Sus scrofa [Yuen 1972]
- D-gluconate -> ?; Aspergillus niger, Aspergillus niger ATCC 1015 / CBS 113.46 / FGSC A1144 / LSHB Ac4 / NCTC 3858a / NRRL 328 / USDA 3528.7 [Motter 2014]
- D-Glucuronate -> ?; Aspergillus niger, Aspergillus niger ATCC 1015 / CBS 113.46 / FGSC A1144 / LSHB Ac4 / NCTC 3858a / NRRL 328 / USDA 3528.7 [Motter 2014]
- D-mannonate -> 2-dehydro-3-deoxy-D-mannonate + H2O; Aspergillus niger [Motter 2014]
- D-ribonate -> ? (dehydrations of D-ribonate is initiated by abstraction of the 2-proton by His351); Xanthomonas campestris [Yew 2006]
- L-arabonate -> 2-dehydro-3-deoxy-L-arabonate + H2O; Sus scrofa [Yuen 1972]
- L-fuconate + H2O -> 2-dehydro-3-deoxy-L-fuconate (highly preferred enzyme); Aspergillus niger [Motter 2014]
- L-fuconate -> 2-dehydro-3-deoxy-L-fuconate + H2O; Sus scrofa, Aureobasidium pullulans [Chan 1979, Veiga 1991]
- L-fuconate -> 2-dehydro-3-deoxy-L-fuconate + H2O (FucD reaction involves initial abstraction of the 2-proton by Lys220, acid catalysis of the vinylogous beta-elimination of the 3-OH group by His351, and stereospecific ketonization of the resulting enol, likely by the conjugate acid of Lys220, to yield the 2-keto-3-deoxy-L-fuconate product); Xanthomonas campestris [Yew 2006]
- L-Fuconate -> ?; Aspergillus niger, Aspergillus niger ATCC 1015 / CBS 113.46 / FGSC A1144 / LSHB Ac4 / NCTC 3858a / NRRL 328 / USDA 3528.7 [Motter 2014]
- L-fuconate => 2-dehydro-3-deoxy-L-fuconate + H2O; Sus scrofa [Yuen 1972]
- L-galactonate -> 2-dehydro-3-deoxy-L-galactonate + H2O; Aspergillus niger, Aspergillus niger ATCC 1015 / CBS 113.46 / FGSC A1144 / LSHB Ac4 / NCTC 3858a / NRRL 328 / USDA 3528.7 [Motter 2014]
- L-galactonate -> 2-keto-3-deoxy-L-galactonate + H2O; Sus scrofa, Aureobasidium pullulans [Chan 1979, Veiga 1991]
- L-galactonate -> 2-keto-3-deoxy-L-galactonate + H2O (dehydration of L-galactonate is initiated by abstraction of the 2-proton by Lys220); Xanthomonas campestris [Yew 2006]
- L-mannonate -> 2-dehydro-3-deoxy-L-mannonate + H2O; Aspergillus niger [Motter 2014]
- L-talonate -> ? (dehydrations of L-talonate is initiated by abstraction of the 2-proton by His351); Xanthomonas campestris [Yew 2006]

Metals and ions:
- Mg2+ (required for activity); Sus scrofa [Yuen 1972]

Inhibitors (-):
- D-arabonate (10 mM, 100% inhibition); Aureobasidium pullulans [Veiga 1991]
- D-arabono-1,5-lactone; Aureobasidium pullulans [Veiga 1991]
- D-galactonate (10 mM, 100% inhibition); Aureobasidium pullulans [Veiga 1991]
- D-gluconate (10 mM, 100% inhibition); Aureobasidium pullulans [Veiga 1991]
- EDTA (10 mM, 100% inhibition); Aureobasidium pullulans [Veiga 1991]
- HgCl2 (0.25 mM, ca. 90% inhibition); Aureobasidium pullulans [Veiga 1991]
- iodoacetate (2.5 mM, 90% inhibition); Aureobasidium pullulans [Veiga 1991]
- L-Rhamnonate (10 mM, 95% inhibition); Aureobasidium pullulans [Veiga 1991]
- N-ethylmaleimide (1 mM, 81% inhibition); Aureobasidium pullulans [Veiga 1991]
- p-chloromercuribenzoate (0.25 mM, 79% inhibition); Aureobasidium pullulans [Veiga 1991]
- p-hydroxymercuribenzoate; Sus scrofa [Yuen 1972]
- ZnSO4 (5 mM, 78% inhibition); Aureobasidium pullulans [Veiga 1991]

KM:
- Michaelis-Menten kinetics; Aspergillus niger [Motter 2014]
- 0.33 mM for L-fuconate (25°C, pH 7.5); Xanthomonas campestris [Yew 2006]
- 0.6 mM for L-fuconate; Aureobasidium pullulans [Veiga 1991]
- 1 mM for L-fuconate; Sus scrofa [Yuen 1972]
- 1.3 mM for L-arabonate; Sus scrofa [Yuen 1972]
- 1.89 mM for L-fuconate (recombinant enzyme, pH 7.0, temperature not specified in the publication); Aspergillus niger [Motter 2014]
- 2.1 mM for D-Arabinonate (25°C, pH 7.5); Xanthomonas campestris [Yew 2006]
- 3.3 mM for L-galactonate; Aureobasidium pullulans [Veiga 1991]
- 3.92 mM for L-galactonate (recombinant enzyme, pH 7.0, temperature not specified in the publication); Aspergillus niger [Motter 2014]
- 6.2 mM for L-galactonate (25°C, pH 7.5); Xanthomonas campestris [Yew 2006]

kcat:
- 0.9 s-1 for L-galactonate (25°C, pH 7.5); Xanthomonas campestris [Yew 2006]
- 15 s-1 for L-fuconate (25°C, pH 7.5); Xanthomonas campestris [Yew 2006]
- 2.4 s-1 for D-Arabinonate (25°C, pH 7.5); Xanthomonas campestris [Yew 2006]

Specific activity:
- 0.066 µmol/min/mg; Sus scrofa [Yuen 1972]
- 29.1 µmol/min/mg; Aureobasidium pullulans [Veiga 1991]

Source tissue:
- kidney; Sus scrofa [Chan 1979]
- liver; Sus scrofa [Yuen 1972, Chan 1979]
- stomach (poor source); Sus scrofa [Chan 1979]

Molecular weight:
- 104000 Da (sucrose density ultracentifugation); Aureobasidium pullulans [Veiga 1991]
- 95000 Da (gel filtration); Aureobasidium pullulans [Veiga 1991]

pH optimum:
- 6.8-7.4; Aureobasidium pullulans [Veiga 1991]
- 7; Sus scrofa [Yuen 1972]
- 7 (assay at); Aspergillus niger [Motter 2014]

pH range:
- 5-9 (less than 50% of maximal activity above and below); Aureobasidium pullulans [Veiga 1991]

Temperature optimum:
- 40 °C; Aureobasidium pullulans [Veiga 1991]

Temperature range:
- 30-50 °C (less than 50% of maximal activity above and below); Aureobasidium pullulans [Veiga 1991]

Stability:
- very unstable, not stabilized by MgCl2 or EDTA; Aureobasidium pullulans [Veiga 1991]

Storage:
- -20°C, 30% loss of activity in 1 month; Aureobasidium pullulans [Veiga 1991]
- -60°C, 5 mM dithiothreitol, 2mg/ml protein, stable for 1 month; Sus scrofa [Yuen 1972]

Cloning:
- gene gaaB, DNA and amino acid sequence determination and analysis, recombinant expression in Saccharomyces cerevisiae; Aspergillus niger [Motter 2014]

Purification:
- partial; Sus scrofa [Yuen 1972]

Names used:
- FucD; Xanthomonas campestris [Yew 2006]
- gaaB; Aspergillus niger [Motter 2014]

References:
[Yuen 1972] Yuen, R.; Schachter, H. L-Fucose metabolism in mammals. I. Port liver L-fuconate hydro-lyase (1972), Can. J. Biochem., 50, 798-806.
[Chan 1979] Chan, J.Y.; Nwokoro, N.A.; Schachter, H. L-Fucose metabolism in mammals. The conversion of L-fucose to two moles of L-lactate, of L-galactose to L-lactate and glycerate, and of D-arabinose to L-lactate and glycollate (1979), J. Biol. Chem., 254, 7060-7068.
[Veiga 1991] Veiga, L.A.; Guimaes, M.F. L.Fuconate dehydratase: purification and properties of the enzyme from Pullularia pullulans (1991), Arq. Biol. Tecnol., 34, 537-553.
[Yew 2006] Yew, W.S.; Fedorov, A.A.; Fedorov, E.V.; Rakus, J.F.; Pierce, R.W.; Almo, S.C.; Gerlt, J.A. Evolution of enzymatic activities in the enolase superfamily: L-fuconate dehydratase from Xanthomonas campestris (2006), Biochemistry, 45, 14582-14597.
[Motter 2014] Motter, F.A.; Kuivanen, J.; Keraenen, H.; Hilditch, S.; Penttilae, M.; Richard, P. Categorisation of sugar acid dehydratases in Aspergillus niger (2014), Fungal Genet. Biol., 64, 67-72 .